# D-glucarate hydro-lyase
KEGG reaction R08056

## Equation
D-Glucarate <=> 2-Dehydro-3-deoxy-D-glucarate + H2O

## Compounds
  H2O (C00001, H2O)
  D-Glucarate (C00818, C6H10O8)
  2-Dehydro-3-deoxy-D-glucarate (C03921, C6H8O7)

## Substrate-product pairs
  D-Glucarate / 2-Dehydro-3-deoxy-D-glucarate (RC00543)

## Pathways
  Ascorbate and aldarate metabolism (map00053)
  Metabolic pathways (map01100)

## Enzymes
  glucarate dehydratase (EC 4.2.1.40)

## Orthologs
  glucarate dehydratase (gudD, K01706): E. coli gudD
